3,4,3',4'-tetrachlorobiphenyl
Carassius auratus, Comparative Toxicogenomics Database, MeSH C028451

3,4,3',4'-tetrachlorobiphenyl results in increased expression of protein:
- AHR1, AHR2, CYP1A (PMID 24487124)

Interactions in context:
- Cadmium Chloride promotes the reaction [3,4,3',4'-tetrachlorobiphenyl results in increased expression of CYP1A protein] (PMID 24487124)
- [Estradiol co-treated with 3,4,3',4'-tetrachlorobiphenyl] results in decreased expression of CYP1A protein (PMID 24487124)
- geldanamycin inhibits the reaction [3,4,3',4'-tetrachlorobiphenyl results in increased expression of CYP1A protein] (PMID 24487124)
